Bacteriochlorophyll biosynthesis (light-independent) in Rhodobacter capsulatus (strain ATCC BAA-309 / NBRC 16581 / SB1003)

Class: Porphyrin-containing compound metabolism

Member: Bacteriochlorophyll synthase 44.5 kDa chain, gene RCAP_rcc00672, UniProt P26171
  Location: Membrane; Multi-pass membrane protein
Member: Light-independent protochlorophyllide reductase subunit B, gene bchB (RCAP_rcc00664), UniProt P26163, EC 1.3.7.7
  chlorophyllide a + oxidized 2[4Fe-4S]-[ferredoxin] + 2 ADP + 2 phosphate = protochlorophyllide a + reduced 2[4Fe-4S]-[ferredoxin] + 2 ATP + 2 H2O [RHEA:28202] PMID:18358835
  Cofactors: [4Fe-4S] cluster
  Evidence for the pathway: by sequence model
Member: Bacteriochlorophyllide-a dehydrogenase, gene bchC (RCAP_rcc00686), UniProt D5AP79, EC 1.1.1.396
  3-devinyl-3-(1-hydroxyethyl)chlorophyllide a + NAD(+) => 3-acetyl-3-devinylchlorophyllide a + NADH + H(+) [RHEA:48764]
  3-deacetyl-3-(1-hydroxyethyl)bacteriochlorophyllide a + NAD(+) => bacteriochlorophyllide a + NADH + H(+) [RHEA:19733]
  Function: Dehydrogenase involved in the biosynthesis of bacteriochlorophyll a (By similarity). It is involved, together with BchF, BchX, BchY and BchZ, in the conversion of chlorophyllide a to bacteriochlorophyllide a (By similarity). The enzymes can act in multiple orders, resulting in the formation of different intermediates (By similarity). BchC catalyzes the oxidation of a hydroxyl group on ring A of bacteriochlorophyllide a biosynthesis intermediates, converting it to an oxo group (By similarity). It can act on two different intermediates, 3-devinyl-3-(1-hydroxyethyl)chlorophyllide a and 3-deacetyl-3-(1-hydroxyethyl)bacteriochlorophyllide a (By similarity).
  Evidence for the pathway: by similarity
Member: Anaerobic magnesium-protoporphyrin IX monomethyl ester cyclase, gene bchE (RCAP_rcc00669), UniProt P26168, EC 1.21.98.3
  Mg-protoporphyrin IX 13-monomethyl ester + 3 S-adenosyl-L-methionine + H2O = 3,8-divinyl protochlorophyllide a + 3 5'-deoxyadenosine + 3 L-methionine + 4 H(+) [RHEA:49096] PMID:10841582
  Cofactors: [4Fe-4S] cluster, adenosylcob(III)alamin
  Evidence for the pathway: curator inference (PMID:2203738)
Member: Chlorophyllide a 3(1)-hydratase, gene bchF (RCAP_rcc00666), UniProt P26165, EC 4.2.1.165
  chlorophyllide a + H2O => 3-devinyl-3-(1-hydroxyethyl)chlorophyllide a [RHEA:15069]
  3-deacetyl-3-vinylbacteriochlorophyllide a + H2O => 3-deacetyl-3-(1-hydroxyethyl)bacteriochlorophyllide a [RHEA:48772]
  Location: Membrane; Multi-pass membrane protein
  Function: Hydratase involved in the biosynthesis of bacteriochlorophyll a (PubMed:8385667). It is involved, together with BchC, BchX, BchY and BchZ, in the conversion of chlorophyllide a to bacteriochlorophyllide a (By similarity). The enzymes can act in multiple orders, resulting in the formation of different intermediates (By similarity). BchF catalyzes the hydration of the C3-vinyl group on ring A, converting it to a hydroxyethyl group (By similarity).
  Evidence for the pathway: experimental (PMID:8385667)
Member: Bacteriochlorophyll a synthase, gene bchG (RCAP_rcc00671), UniProt P26170, EC 2.5.1.133
  bacteriochlorophyllide a + (2E,6E,10E)-geranylgeranyl diphosphate + H(+) => geranylgeranyl-bacteriochlorophyllide a + diphosphate [RHEA:49228] PMID:9092496
  Location: Cell membrane; Multi-pass membrane protein
  Evidence for the pathway: experimental (PMID:9092496)
Member: Magnesium-chelatase subunit H, gene bchH (RCAP_rcc00663), UniProt P26162, EC 6.6.1.1
  protoporphyrin IX + Mg(2+) + ATP + H2O = Mg-protoporphyrin IX + ADP + phosphate + 3 H(+) [RHEA:13961]
  Function: Involved in bacteriochlorophyll pigment biosynthesis; introduces a magnesium ion into protoporphyrin IX to yield Mg-protoroporphyrin IX.
Member: Bacteriochlorophyll synthase 23 kDa chain, gene bchJ (RCAP_rcc00670), UniProt P26169
Member: Light-independent protochlorophyllide reductase iron-sulfur ATP-binding protein, gene bchL (RCAP_rcc00662), UniProt D5ANS3, EC 1.3.7.7
  chlorophyllide a + oxidized 2[4Fe-4S]-[ferredoxin] + 2 ADP + 2 phosphate = protochlorophyllide a + reduced 2[4Fe-4S]-[ferredoxin] + 2 ATP + 2 H2O [RHEA:28202] PMID:10811655, PMID:15953479
  Cofactors: [4Fe-4S] cluster
  Evidence for the pathway: by sequence model
Member: Light-independent protochlorophyllide reductase subunit N, gene bchN (RCAP_rcc00665), UniProt P26164, EC 1.3.7.7
  chlorophyllide a + oxidized 2[4Fe-4S]-[ferredoxin] + 2 ADP + 2 phosphate = protochlorophyllide a + reduced 2[4Fe-4S]-[ferredoxin] + 2 ATP + 2 H2O [RHEA:28202] PMID:18358835
  Cofactors: [4Fe-4S] cluster
  Function: Component of the dark-operative protochlorophyllide reductase (DPOR) that uses Mg-ATP and reduced ferredoxin to reduce ring D of protochlorophyllide (Pchlide) to form chlorophyllide a (Chlide). This reaction is light-independent. The NB-protein (BchN-BchB) is the catalytic component of the complex.
  Evidence for the pathway: by sequence model
Member: Geranylgeranyl-bacteriochlorophyllide a reductase, gene bchP (RCAP_rcc00673), UniProt P26172, EC 1.3.1.111
  geranylgeranyl-bacteriochlorophyllide a + 3 NADPH + 3 H(+) => bacteriochlorophyll a + 3 NADP(+) [RHEA:41356] PMID:7947681
  Function: Reductase involved in the biosynthesis of bacteriochlorophyll a (PubMed:7947681). It catalyzes the reduction of the geranylgeraniol esterifying group to phytol, transforming geranylgeranyl-bacteriochlorophyllide a to bacteriochlorophyll a (Probable). It acts by catalyzing three successive hydrogenation reactions, converting geranylgeraniol (GG) to dihydrogeranylgeraniol (DHGG), to tetrahydrogeranylgeraniol (THGG), and finally to phytol (Probable).
  Evidence for the pathway: experimental (PMID:7947681)
Member: Chlorophyllide reductase 52.5 kDa chain, gene bchY (RCAP_rcc00688), UniProt P26178, EC 1.3.7.15
  3-deacetyl-3-vinylbacteriochlorophyllide a + 2 oxidized [2Fe-2S]-[ferredoxin] + ADP + phosphate = chlorophyllide a + 2 reduced [2Fe-2S]-[ferredoxin] + ATP + H2O + H(+) [RHEA:37051] PMID:16571720
  bacteriochlorophyllide a + 2 oxidized [2Fe-2S]-[ferredoxin] + ADP + phosphate = 3-acetyl-3-devinylchlorophyllide a + 2 reduced [2Fe-2S]-[ferredoxin] + ATP + H2O + H(+) [RHEA:48944] PMID:16571720
  3-deacetyl-3-(1-hydroxyethyl)bacteriochlorophyllide a + 2 oxidized [2Fe-2S]-[ferredoxin] + ADP + phosphate = 3-devinyl-3-(1-hydroxyethyl)chlorophyllide a + 2 reduced [2Fe-2S]-[ferredoxin] + ATP + H2O + H(+) [RHEA:48948] PMID:16571720
  Location: Cell membrane; Multi-pass membrane protein
